Text mining of the figure suggests these Homo sapiens genes: PTPRF, LYST

Caption: Biosynthetic pathway for the production of flavonoids, proanthocyanidins, and other classes of small phenolic compounds produced in poplar leaves (phenolic acids are represented by chlorogenic acid and phenolic glycosides are represented by tremulacin). The flavonone illustrates the basic 15-carbon flavonoid structure with three rings (A–C). The C-2 and C-3 carbons at which PA starter units differ in stereochemistry are labeled. PAL, Phe ammonia-lyase; C4H, cinnamate 4-hydroxylase; 4CL, 4-coumarate CoA-ligase; CHS, chalcone synthase; CHI, chalcone isomerase; F3H, flavanone 3-hydroxylase; F3′H, flavonoid 3′-hydroxylase; F3′5′H, flavonoid 3′5′-hydroxylase; DFR, dihydroflavonol reductase; FLS, flavonol synthase; LAR, leucoanthocyanidin reductase; ANS, anthocyanidin synthase; ANR, anthocyanidin reductase; MATE, multidrug and toxic compound extrusion transporter; UFGT, UDP-Glc flavonoid glucosyltransferase.
Paper: The Wound-, Pathogen-, and Ultraviolet B-Responsive MYB134 Gene Encodes an R2R3 MYB Transcription Factor That Regulates Proanthocyanidin Synthesis in Poplar. Robin D. Mellway, et al. Plant Physiol. 2009 Jun;150(2):924-941. PMC2689947, Figure 1
Pathway figure: The Wound-, Pathogen-, and Ultraviolet B-Responsive MYB134 Gene Encodes an R2R3 MYB Transcription Factor That Regulates Proanthocyanidin Synthesis in Poplar
